Magnesium transporter NIPA3 (gene NIPAL1, UniProt Q6NVV3, HMDBP11860, locus 4p12); also called NIPA-like protein 1, Non-imprinted in Prader-Willi/Angelman syndrome region protein 3

Organism: Homo sapiens
Specific function: Acts as a Mg(2+) transporter. Can also transport other divalent cations such as Fe(2+), Sr(2+), Ba(2+), Mn(2+), Cu(2+) and Co(2+) but to a much less extent than Mg(2+) (By similarity).

Gene Ontology:
Cellular component: integral to membrane
Molecular function: magnesium ion transmembrane transporter activity